2-deoxy-D-ribose 1-phosphate degradation in Escherichia coli O127:H6 (strain E2348/69 / EPEC)

Class: Carbohydrate degradation

Sub-pathway: D-glyceraldehyde 3-phosphate and acetaldehyde from 2-deoxy-alpha-D-ribose 1-phosphate
Step 1 of 2: Phosphopentomutase, gene deoB (E2348C_4681), UniProt B7UR11, EC 5.4.2.7
  2-deoxy-alpha-D-ribose 1-phosphate = 2-deoxy-D-ribose 5-phosphate [RHEA:27658]
  alpha-D-ribose 1-phosphate = D-ribose 5-phosphate [RHEA:18793]
  Cofactors: Mn(2+)
  Location: Cytoplasm
  Evidence for the pathway: by sequence model
Step 2 of 2: Deoxyribose-phosphate aldolase, gene deoC (E2348C_4679), UniProt B7UR09, EC 4.1.2.4
  2-deoxy-D-ribose 5-phosphate = D-glyceraldehyde 3-phosphate + acetaldehyde [RHEA:12821]
  Location: Cytoplasm
  Function: Catalyzes a reversible aldol reaction between acetaldehyde and D-glyceraldehyde 3-phosphate to generate 2-deoxy-D-ribose 5-phosphate.
  Evidence for the pathway: by sequence model
